Organism: Homo sapiens
Source: CellTypist, cell type

Members (46):
- ANKRD34B, ATP5F1E, AVP, CD34, CKB, CLEC4C, CRHBP, CTAG2, CTSG, ELANE, ETS1, FCER1A, FCRL4, FLT3, FMO2, FOXH1, GATA1, GATA2, GATA3, HBA2, HBD, HBG2, IL32, ITGA2B, KCNE5, LTB, LYZ, MPO, MS4A3, NPTX2, NRG4, PAGE5, PRTN3, RACK1, RUNX2, SCART1, SERPINB1, SOST, SOX17, SPINK2, SPINK4, TRAV24, TRBV10-1, TRBV10-2, TRBV11-1, TRBV11-3

Category: HSC/MPP